Kinase: PDK1 (pyruvate dehydrogenase kinase 1)
Species: Sus scrofa
Database: PhosphoSitePlus kinase-substrate dataset
Notation: residue and position, then seven residues on each side, with modifiable residues in lower case

Substrates (1):
- PDHA1 (pyruvate dehydrogenase E1 subunit alpha 1): S231 NRYGMGTsVERAAAS in E1_dh (in vitro, human kinase); S299 sMSDPGVsYRTREEI in E1_dh (in vitro, human kinase); S292 TYRYHGHsMSDPGVs in E1_dh (in vitro, human kinase)
